Ncf1 (MGI:MGI:97283)
GO-CAM causal activity model. Organism: Mus musculus.

Annotated activities:
- Ncf1 acts causally upstream of or within cell population proliferation (occurs in liver; acts on population of hepatocyte) [PMID 10987289]
- Ncf1 acts causally upstream of or within neutrophil-mediated killing of gram-positive bacterium (input Staphylococcus aureus) [PMID 11907569]
- Ncf1 acts causally upstream of or within response to yeast (input Candida albicans) [PMID 11907569]
- Ncf1 acts causally upstream of or within superoxide anion generation (occurs in aorta) [PMID 10725280]
- Ncf1 acts causally upstream of or within respiratory burst (occurs in macrophage) [PMID 15626477]
- Ncf1 acts causally upstream of or within inflammatory response [PMID 11867678]
- Ncf1 acts causally upstream of or within defense response to fungus [PMID 16041040]
- Ncf1 acts causally upstream of or within leukocyte mediated cytotoxicity [PMID 17526748]
- Ncf1 acts causally upstream of or within defense response to fungus (input Candida albicans) [PMID 10714686]
- Ncf1 acts causally upstream of or within hydrogen peroxide biosynthetic process (occurs in T cell) [PMID 15258578]
- Ncf1 acts causally upstream of or within superoxide anion generation (occurs in microglial cell) [PMID 11156938]
- Ncf1 acts causally upstream of or within leukotriene metabolic process [PMID 11867678]
- Ncf1 acts causally upstream of or within NADP+ catabolic process [PMID 10647999]
- Ncf1 acts causally upstream of or within neutrophil-mediated killing of fungus (input Candida albicans) [PMID 11907569]
- Ncf1 acts causally upstream of or within response to bacterium [PMID 10678931]
- Ncf1 acts causally upstream of or within defense response to bacterium [PMID 9116268]
- Ncf1 acts causally upstream of or within respiratory burst (occurs in granulocyte) [PMID 15626477]
- Ncf1 acts causally upstream of or within respiratory burst involved in defense response (occurs in granulocyte) [PMID 10714686]
- Ncf1 acts causally upstream of or within defense response to Gram-positive bacterium (input Staphylococcus aureus) [PMID 11907569]
- Ncf1 acts causally upstream of or within cellular defense response [PMID 7650482]
- Ncf1 acts causally upstream of or within negative regulation of smooth muscle contraction [PMID 17993584]
- Ncf1 has protein binding; input Ncf4 [PMID 9490028]
- Ncf1 has protein binding; input Ncf2 [PMID 9490028]
- Ncf1 has superoxide-generating NAD(P)H oxidase activity [PMID 10647999]
- Ncf1 has superoxide-generating NADPH oxidase activator activity [PMID 8119734]
Other statements:
- Ncf1 (located in cytoplasm (part of glial cell)) [PMID 11156938]
- Ncf1 (located in cytoplasm) [PMID 15850784]
- Ncf1 (located in cytosol) [PMID 10891396]